Chd8 (MGI:MGI:1915022)
GO-CAM causal activity model. Organism: Mus musculus.

Annotated activities:
- Chd8 has beta-catenin binding [PMID 22083958]
- Chd8 has chromatin binding [PMID 22083958]
- Chd8 has histone binding; input H1f2 [PMID 22083958]
- Chd8 acts causally upstream of or within brain development [PMID 27602517]
- Chd8 acts causally upstream of or within negative regulation of canonical Wnt signaling pathway [PMID 22083958]
- Chd8 acts causally upstream of or within prepulse inhibition [PMID 27602517]
- Chd8 acts causally upstream of or within regulation of gene expression [PMID 27602517]
- Chd8 acts causally upstream of or within digestive tract development [PMID 27602517]
- Chd8 acts causally upstream of or within social behavior [PMID 27602517]
- Chd8 acts causally upstream of or within in utero embryonic development [PMID 15367660]
- Chd8 acts causally upstream of or within long-term memory [PMID 27602517]
- Chd8 acts causally upstream of or within startle response [PMID 27602517]
- Chd8 acts causally upstream of or within negative regulation of fibroblast apoptotic process [PMID 19151705]
- Chd8 has protein binding; input Chd8 [PMID 27602517]